Tetrahydrofolate interconversion in Syntrophobacter fumaroxidans (strain DSM 10017 / MPOB)

Class: One-carbon metabolism

Member: Formate--tetrahydrofolate ligase, gene fhs (Sfum_2687), UniProt A0LLR3, EC 6.3.4.3
  (6S)-5,6,7,8-tetrahydrofolate + formate + ATP = (6R)-10-formyltetrahydrofolate + ADP + phosphate [RHEA:20221]
  Evidence for the pathway: by sequence model
Member: Bifunctional protein FolD, gene folD (Sfum_2686), UniProt A0LLR2, EC 1.5.1.5, 3.5.4.9
  (6R)-5,10-methylene-5,6,7,8-tetrahydrofolate + NADP(+) = (6R)-5,10-methenyltetrahydrofolate + NADPH [RHEA:22812]
  (6R)-5,10-methenyltetrahydrofolate + H2O = (6R)-10-formyltetrahydrofolate + H(+) [RHEA:23700]
  Evidence for the pathway: by sequence model
Member: Serine hydroxymethyltransferase, gene glyA (Sfum_1377), UniProt A0LI16, EC 2.1.2.1
  (6R)-5,10-methylene-5,6,7,8-tetrahydrofolate + glycine + H2O = (6S)-5,6,7,8-tetrahydrofolate + L-serine [RHEA:15481]
  Cofactors: pyridoxal 5'-phosphate
  Location: Cytoplasm
  Evidence for the pathway: by sequence model
